Ethanol (part 8 of 12)
Rattus norvegicus, Comparative Toxicogenomics Database, MeSH D000431

- Ethanol affects cell redox homeostasis, in Embryo, Mammalian (PMID 26185205)
- Ethanol results in decreased cell redox homeostasis, in Heart (PMID 30368987)
- Ethanol results in decreased cell redox homeostasis, in Liver (PMID 32151596)
- Ethanol results in decreased cell redox homeostasis, in Stomach (PMID 37499997)
- [Ethanol results in decreased cell redox homeostasis] which results in decreased abundance of Antioxidants, in Heart (PMID 30368987)
- [Ethanol results in decreased cell redox homeostasis] which results in decreased abundance of Ascorbic Acid, in Liver (PMID 32151596)
- [Ethanol results in decreased cell redox homeostasis] which results in decreased abundance of Vitamin A, in Liver (PMID 32151596)
- [Ethanol results in decreased cell redox homeostasis] which results in decreased abundance of Vitamin E, in Liver (PMID 32151596)
- Hesperidin inhibits the reaction [Ethanol results in decreased cell redox homeostasis], in Heart (PMID 30368987)
- Hesperidin inhibits the reaction [[Ethanol results in decreased cell redox homeostasis] which results in decreased abundance of Antioxidants], in Heart (PMID 30368987)
- p-coumaric acid inhibits the reaction [Ethanol results in decreased cell redox homeostasis], in Liver (PMID 32151596)
- p-coumaric acid inhibits the reaction [[Ethanol results in decreased cell redox homeostasis] which results in decreased abundance of Ascorbic Acid], in Liver (PMID 32151596)
- p-coumaric acid inhibits the reaction [[Ethanol results in decreased cell redox homeostasis] which results in decreased abundance of Vitamin A], in Liver (PMID 32151596)
- p-coumaric acid inhibits the reaction [[Ethanol results in decreased cell redox homeostasis] which results in decreased abundance of Vitamin E], in Liver (PMID 32151596)
- Ethanol results in increased cellular lipid catabolic process, in Blood, Lymphocytes (PMID 21999510)
- 3-methyladenine inhibits the reaction [Ethanol promotes the reaction [Mirtazapine results in decreased cellular metabolic process]], in Embryo, Mammalian, Myoblasts, Cardiac, Cell Line (PMID 35066094)
- Ethanol promotes the reaction [Mirtazapine results in decreased cellular metabolic process], in Embryo, Mammalian, Myoblasts, Cardiac, Cell Line (PMID 35066094)
- Ethanol results in decreased cellular metabolic process, in Embryo, Mammalian, Myoblasts, Cardiac (PMID 34864093)
- Ethanol results in decreased cellular metabolic process, in Embryo, Mammalian, Myoblasts, Cardiac, Cell Line (PMID 34864093)
- HMGB1 protein affects the reaction [Ethanol promotes the reaction [Mirtazapine results in decreased cellular metabolic process]], in Embryo, Mammalian, Myoblasts, Cardiac, Cell Line (PMID 35066094)
- Arbutin inhibits the reaction [[Ethanol affects cellular response to DNA damage stimulus] which results in increased abundance of 8-Hydroxy-2'-Deoxyguanosine], in Liver (PMID 34346143)
- Ethanol affects cellular response to DNA damage stimulus, in Liver (PMID 34346143)
- [Ethanol affects cellular response to DNA damage stimulus] which results in increased abundance of 8-Hydroxy-2'-Deoxyguanosine, in Liver (PMID 34346143)
- Ethanol promotes the reaction [Diethylhexyl Phthalate results in increased cellular response to DNA damage stimulus], in Pancreas, Cell Line (PMID 28115068)
- Ethanol promotes the reaction [[Tramadol results in increased cellular response to DNA damage stimulus] which results in increased abundance of 8-Hydroxy-2'-Deoxyguanosine], in Serum (PMID 33645892)
- Ethanol results in increased cellular response to DNA damage stimulus, in Testis (PMID 26109895)
- Ethanol results in increased cellular response to DNA damage stimulus, in Liver (PMID 28442378)
- Ethanol results in increased cellular response to DNA damage stimulus, in Lymphocytes (PMID 17351912)
- Ethanol results in increased cellular response to DNA damage stimulus, in Serum (PMID 33645892)
- [Ethanol results in increased cellular response to DNA damage stimulus] which results in increased abundance of 8-Hydroxy-2'-Deoxyguanosine, in Serum (PMID 33645892)
- ethyl pyruvate inhibits the reaction [Ethanol results in increased cellular response to DNA damage stimulus], in Lymphocytes (PMID 17351912)
- Silymarin inhibits the reaction [[Ethanol affects cellular response to DNA damage stimulus] which results in increased abundance of 8-Hydroxy-2'-Deoxyguanosine], in Liver (PMID 34346143)
- Tramadol promotes the reaction [[Ethanol results in increased cellular response to DNA damage stimulus] which results in increased abundance of 8-Hydroxy-2'-Deoxyguanosine], in Serum (PMID 33645892)
- zingerone inhibits the reaction [Ethanol results in increased cellular response to DNA damage stimulus], in Liver (PMID 28442378)
- Ethanol results in decreased chemical synaptic transmission, in Brain Stem (PMID 12702707)
- Ethanol results in increased chemical synaptic transmission, in Hypoglossal Nerve (PMID 12702707)
- 3-(3,4-dimethoxyphenyl)propenoic acid inhibits the reaction [Ethanol results in increased cholesterol biosynthetic process], in Serum (PMID 29940154)
- 3-(3,4-dimethoxyphenyl)propenoic acid inhibits the reaction [Ethanol results in increased cholesterol biosynthetic process], in Liver (PMID 29940154)
- Ethanol results in increased cholesterol biosynthetic process, in Liver (PMID 26115886, 27989594, 28442378)
- Ethanol results in increased cholesterol biosynthetic process, in Adipose Tissue, White (PMID 26115886)
- Ethanol results in increased cholesterol biosynthetic process, in Serum (PMID 26115886, 27989594, 29940154)
- Ethanol results in increased cholesterol biosynthetic process, in Kidney (PMID 28442378)
- Ethanol results in increased cholesterol biosynthetic process, in Plasma (PMID 28442378)
- salvianolic acid B inhibits the reaction [Ethanol results in increased cholesterol biosynthetic process], in Liver (PMID 27989594)
- salvianolic acid B inhibits the reaction [Ethanol results in increased cholesterol biosynthetic process], in Serum (PMID 27989594)
- Scopoletin inhibits the reaction [Ethanol results in increased cholesterol biosynthetic process], in Liver (PMID 26115886)
- Scopoletin inhibits the reaction [Ethanol results in increased cholesterol biosynthetic process], in Adipose Tissue, White (PMID 26115886)
- zingerone inhibits the reaction [Ethanol results in increased cholesterol biosynthetic process], in Liver (PMID 28442378)
- zingerone inhibits the reaction [Ethanol results in increased cholesterol biosynthetic process], in Kidney (PMID 28442378)
- zingerone inhibits the reaction [Ethanol results in increased cholesterol biosynthetic process], in Plasma (PMID 28442378)
- Ethanol promotes the reaction [APOA1 protein results in increased cholesterol efflux], in Fetus, Astrocytes, Cells, Cultured (PMID 17478430)
- Ethanol results in increased cholesterol efflux, in Fetus, Astrocytes, Cells, Cultured (PMID 17478430)
- [Dietary Fats co-treated with Ethanol] results in decreased cholesterol homeostasis, in Serum (PMID 30372842)
- [[Dietary Fats co-treated with Ethanol] results in decreased cholesterol homeostasis] which results in decreased abundance of Cholesterol, HDL, in Serum (PMID 30372842)
- [[Dietary Fats co-treated with Ethanol] results in decreased cholesterol homeostasis] which results in increased abundance of Cholesterol, LDL, in Serum (PMID 30372842)
- Ethanol results in decreased cholesterol homeostasis, in Plasma (PMID 27795452)
- Ethanol results in decreased cholesterol homeostasis, in Liver (PMID 27795452)
- Ethanol results in decreased cholesterol homeostasis, in Serum (PMID 29548890, 30372842, 31226463)
- Ethanol results in decreased cholesterol homeostasis, in Fetus, Serum (PMID 31226463)
- Ethanol results in decreased cholesterol homeostasis, in Blood (PMID 31075344)
- [Ethanol results in decreased cholesterol homeostasis] which results in decreased abundance of Cholesterol, in Fetal Blood (PMID 31075344)
- [Ethanol results in decreased cholesterol homeostasis] which results in decreased abundance of Cholesterol, HDL, in Plasma (PMID 27795452)
- [Ethanol results in decreased cholesterol homeostasis] which results in decreased abundance of Cholesterol, HDL, in Fetus, Serum (PMID 31226463)
- [Ethanol results in decreased cholesterol homeostasis] which results in decreased abundance of Cholesterol, HDL, in Blood (PMID 31075344)
- [Ethanol results in decreased cholesterol homeostasis] which results in decreased abundance of Cholesterol, LDL, in Fetus, Serum (PMID 31226463)
- [Ethanol results in decreased cholesterol homeostasis] which results in decreased abundance of Cholesterol, LDL, in Fetal Blood (PMID 31075344)
- [Ethanol results in decreased cholesterol homeostasis] which results in increased abundance of Cholesterol, in Plasma (PMID 27795452)
- [Ethanol results in decreased cholesterol homeostasis] which results in increased abundance of Cholesterol, in Liver (PMID 27795452)
- [Ethanol results in decreased cholesterol homeostasis] which results in increased abundance of Cholesterol, in Serum (PMID 29548890, 31075344)
- [Ethanol results in decreased cholesterol homeostasis] which results in increased abundance of Cholesterol, HDL, in Serum (PMID 31226463)
- [Ethanol results in decreased cholesterol homeostasis] which results in increased abundance of Cholesterol, LDL, in Serum (PMID 30372842, 31075344, 31226463)
- Melatonin inhibits the reaction [[Dietary Fats co-treated with Ethanol] results in decreased cholesterol homeostasis], in Serum (PMID 30372842)
- Melatonin inhibits the reaction [[[Dietary Fats co-treated with Ethanol] results in decreased cholesterol homeostasis] which results in decreased abundance of Cholesterol, HDL], in Serum (PMID 30372842)
- Melatonin inhibits the reaction [[[Dietary Fats co-treated with Ethanol] results in decreased cholesterol homeostasis] which results in increased abundance of Cholesterol, LDL], in Serum (PMID 30372842)
- Plant Extracts inhibits the reaction [Ethanol results in decreased cholesterol homeostasis], in Plasma (PMID 27795452)
- Plant Extracts inhibits the reaction [Ethanol results in decreased cholesterol homeostasis], in Liver (PMID 27795452)
- Plant Extracts inhibits the reaction [[Ethanol results in decreased cholesterol homeostasis] which results in decreased abundance of Cholesterol, HDL], in Plasma (PMID 27795452)
- Plant Extracts inhibits the reaction [[Ethanol results in decreased cholesterol homeostasis] which results in increased abundance of Cholesterol], in Plasma (PMID 27795452)
- Plant Extracts inhibits the reaction [[Ethanol results in decreased cholesterol homeostasis] which results in increased abundance of Cholesterol], in Liver (PMID 27795452)
- Silymarin inhibits the reaction [Ethanol results in decreased cholesterol homeostasis], in Plasma (PMID 27795452)
- Silymarin inhibits the reaction [[Ethanol results in decreased cholesterol homeostasis] which results in decreased abundance of Cholesterol, HDL], in Plasma (PMID 27795452)
- Silymarin inhibits the reaction [[Ethanol results in decreased cholesterol homeostasis] which results in increased abundance of Cholesterol], in Plasma (PMID 27795452)
- Ethanol affects cholesterol metabolic process, in Serum (PMID 32535229, 33645892, 35156864)
- Ethanol affects cholesterol metabolic process, in Fetus, Serum (PMID 32535229)
- [Ethanol affects cholesterol metabolic process] which results in decreased abundance of Cholesterol, in Fetus, Serum (PMID 32535229)
- [Ethanol affects cholesterol metabolic process] which results in decreased abundance of Cholesterol, HDL, in Fetus, Serum (PMID 32535229)
- [Ethanol affects cholesterol metabolic process] which results in decreased abundance of Cholesterol, HDL, in Serum (PMID 32535229, 33645892)
- [Ethanol affects cholesterol metabolic process] which results in decreased abundance of Cholesterol, LDL, in Fetus, Serum (PMID 32535229)
- [Ethanol affects cholesterol metabolic process] which results in increased abundance of Cholesterol, in Serum (PMID 32535229, 33645892, 35156864)
- [Ethanol affects cholesterol metabolic process] which results in increased abundance of Cholesterol, LDL, in Serum (PMID 32535229, 33645892)
- [Ethanol affects cholesterol metabolic process] which results in increased abundance of Cholesterol, VLDL, in Serum (PMID 33645892)
- myricetin inhibits the reaction [[Ethanol affects cholesterol metabolic process] which results in increased abundance of Cholesterol], in Serum (PMID 35156864)
- Tramadol promotes the reaction [[Ethanol affects cholesterol metabolic process] which results in decreased abundance of Cholesterol, HDL], in Serum (PMID 33645892)
- Tramadol promotes the reaction [[Ethanol affects cholesterol metabolic process] which results in increased abundance of Cholesterol], in Serum (PMID 33645892)
- Tramadol promotes the reaction [[Ethanol affects cholesterol metabolic process] which results in increased abundance of Cholesterol, LDL], in Serum (PMID 33645892)
- Tramadol promotes the reaction [[Ethanol affects cholesterol metabolic process] which results in increased abundance of Cholesterol, VLDL], in Serum (PMID 33645892)
- Ethanol results in increased collagen biosynthetic process, in Liver (PMID 28442378)
- zingerone inhibits the reaction [Ethanol results in increased collagen biosynthetic process], in Liver (PMID 28442378)
- BDMC-A inhibits the reaction [Ethanol promotes the reaction [Sunflower Oil analog results in increased collagen fibril organization]], in Liver (PMID 20465419)
- BDMC-A inhibits the reaction [Ethanol results in increased collagen fibril organization], in Liver (PMID 20465419)
- BDMC-A inhibits the reaction [Sunflower Oil analog promotes the reaction [Ethanol results in increased collagen fibril organization]], in Liver (PMID 20465419)
- Ethanol promotes the reaction [Sunflower Oil analog results in increased collagen fibril organization], in Liver (PMID 20465419)
- Ethanol promotes the reaction [Tramadol results in increased collagen fibril organization], in Myocardium (PMID 33645892)
- Ethanol results in increased collagen fibril organization, in Myocardium (PMID 33645892)
- Ethanol results in increased collagen fibril organization, in Liver (PMID 20465419)
- Sunflower Oil analog promotes the reaction [Ethanol results in increased collagen fibril organization], in Liver (PMID 20465419)
- Tramadol promotes the reaction [Ethanol results in increased collagen fibril organization], in Myocardium (PMID 33645892)
- caraway oil inhibits the reaction [Ethanol results in increased D-alanine:2-oxoglutarate aminotransferase activity], in Serum (PMID 25859307)
- Ethanol results in increased D-alanine:2-oxoglutarate aminotransferase activity, in Serum (PMID 25859307)
- acetovanillone inhibits the reaction [Ethanol results in increased detection of oxidative stress], in Stomach (PMID 26522475)
- Arbutin inhibits the reaction [[Ethanol affects detection of oxidative stress] which results in increased abundance of 8-Hydroxy-2'-Deoxyguanosine], in Liver (PMID 34346143)
- Ethanol affects detection of oxidative stress, in Liver (PMID 34346143)
- [Ethanol affects detection of oxidative stress] which results in increased abundance of 8-Hydroxy-2'-Deoxyguanosine, in Liver (PMID 34346143)
- Ethanol results in increased detection of oxidative stress, in Stomach (PMID 26522475)
- Ethanol results in increased detection of oxidative stress, in Hippocampus (PMID 25029343)
- Ethanol results in increased detection of oxidative stress, in Entorhinal Cortex (PMID 25029343)
- Silymarin inhibits the reaction [[Ethanol affects detection of oxidative stress] which results in increased abundance of 8-Hydroxy-2'-Deoxyguanosine], in Liver (PMID 34346143)
- [2,4-dichlorophenoxyacetic acid isooctyl ester results in increased abundance of 2,4-Dichlorophenoxyacetic Acid] promotes the reaction [Ethanol results in increased DNA catabolic process, endonucleolytic], in Blood (PMID 36085217)
- [Ethanol co-treated with Corticosterone] results in increased DNA catabolic process, endonucleolytic, in Hippocampus, Astrocytes, Cells, Cultured (PMID 38259729)
- [[Ethanol co-treated with Corticosterone] results in increased DNA catabolic process, endonucleolytic] which results in increased expression of H2AX protein, in Hippocampus, Astrocytes, Cells, Cultured (PMID 38259729)
- Ethanol promotes the reaction [[2,4-dichlorophenoxyacetic acid isooctyl ester results in increased abundance of 2,4-Dichlorophenoxyacetic Acid] which results in increased DNA catabolic process, endonucleolytic], in Blood (PMID 36085217)
- Ethanol results in increased DNA catabolic process, endonucleolytic, in Blood (PMID 36085217)
- Ethanol results in increased DNA catabolic process, endonucleolytic, in Hippocampus, Astrocytes, Cells, Cultured (PMID 38259729)
- [Ethanol results in increased DNA catabolic process, endonucleolytic] which results in increased expression of H2AX protein, in Hippocampus, Astrocytes, Cells, Cultured (PMID 38259729)
- 3-nitropropionic acid promotes the reaction [[[lead acetate results in increased abundance of Lead] which results in increased drinking behavior] which results in increased uptake of Ethanol] (PMID 31550440)
- [3-nitropropionic acid results in increased drinking behavior] which results in increased uptake of Ethanol (PMID 31550440)
- Amitrole inhibits the reaction [[[lead acetate results in increased abundance of Lead] which results in increased drinking behavior] which results in increased uptake of Ethanol] (PMID 31550440)
- Cyanamide promotes the reaction [[[lead acetate results in increased abundance of Lead] which results in increased drinking behavior] which results in increased uptake of Ethanol] (PMID 31550440)
- [Cyanamide results in increased drinking behavior] which results in increased uptake of Ethanol (PMID 31550440)
- Ethanol affects drinking behavior (PMID 32360496, 34547370, 35227807)
- [[lead acetate results in increased abundance of Lead] which results in increased drinking behavior] which results in increased uptake of Ethanol (PMID 31550440)
- Ethanol affects eating behavior (PMID 35227807)
- Ethanol affects endoplasmic reticulum organization, in Fetus, Liver, Parenchymal Tissue, Endoplasmic Reticulum (PMID 34470993)
- [Ethanol co-treated with Corticosterone] results in increased extracellular vesicle biogenesis, in Hippocampus, Astrocytes, Cells, Cultured (PMID 38259729)
- Ethanol results in increased extracellular vesicle biogenesis, in Hippocampus, Astrocytes, Cells, Cultured (PMID 38259729)
- Ethanol affects fatty acid metabolic process, in Fetus, Serum (PMID 34470993)
- Ethanol affects fatty acid metabolic process, in Serum (PMID 38341112)
- [Ethanol affects fatty acid metabolic process] which results in increased abundance of arachidic acid, in Serum (PMID 38341112)
- [Ethanol affects fatty acid metabolic process] which results in increased abundance of Fatty Acids, Nonesterified, in Fetus, Serum (PMID 34470993)
- wuji wan formula inhibits the reaction [[Ethanol affects fatty acid metabolic process] which results in increased abundance of arachidic acid], in Serum (PMID 38341112)
- Ethanol results in decreased glial cell-derived neurotrophic factor receptor signaling pathway, in Kidney (PMID 29548890)
- Ethanol affects glucocorticoid metabolic process, in Fetus, Serum (PMID 32535229)
- Ethanol affects glucocorticoid metabolic process, in Serum (PMID 32535229)
- [Ethanol affects glucocorticoid metabolic process] which affects the abundance of Corticosterone, in Serum (PMID 32535229)
- [Ethanol affects glucocorticoid metabolic process] which results in increased abundance of Corticosterone, in Fetus, Serum (PMID 32535229)
- [Ethanol co-treated with Dietary Fats] affects gluconeogenesis, in Liver (PMID 24275070)
- Ethanol affects glucose metabolic process, in Fetus, Serum (PMID 34470993)
- [Ethanol affects glucose metabolic process] which results in decreased abundance of Glucose, in Fetus, Serum (PMID 34470993)
- acetovanillone inhibits the reaction [Ethanol results in decreased glutathione biosynthetic process], in Stomach (PMID 26522475)
- Acetylcysteine inhibits the reaction [[Trinitrobenzenesulfonic Acid co-treated with Ethanol] results in decreased glutathione biosynthetic process], in Intestinal Mucosa (PMID 10830784)
- Artesunate inhibits the reaction [Ethanol results in decreased glutathione biosynthetic process], in Stomach (PMID 27474069)
- beta-patchoulene analog inhibits the reaction [Ethanol results in decreased glutathione biosynthetic process], in Stomach (PMID 29339218)
- Bilirubin affects the reaction [Ethanol results in decreased glutathione biosynthetic process], in Hepatocytes, Cells, Cultured (PMID 23265624)
- Bilirubin inhibits the reaction [[IL6 protein co-treated with TNF protein] promotes the reaction [Ethanol results in decreased glutathione biosynthetic process]], in Hepatocytes, Cells, Cultured (PMID 23265624)
- caraway oil inhibits the reaction [Ethanol results in decreased glutathione biosynthetic process], in Liver (PMID 25859307)
- caraway oil inhibits the reaction [Ethanol results in decreased glutathione biosynthetic process], in Kidney (PMID 25859307)
- crocin inhibits the reaction [Ethanol results in decreased glutathione biosynthetic process], in Stomach, Mucous Membrane (PMID 25637687)
- Ethanol promotes the reaction [Diethylhexyl Phthalate results in decreased glutathione biosynthetic process], in Pancreas, Cell Line (PMID 28115068)
- Ethanol results in decreased glutathione biosynthetic process, in Liver (PMID 24769256, 25111957, 25859307)
- Ethanol results in decreased glutathione biosynthetic process, in Stomach, Mucous Membrane (PMID 25637687)
- Ethanol results in decreased glutathione biosynthetic process, in Stomach (PMID 22257724, 26522475, 27474069)
- Ethanol results in decreased glutathione biosynthetic process, in Kidney (PMID 25859307, 29085585)
- Ethanol results in decreased glutathione biosynthetic process, in Hepatocytes, Cells, Cultured (PMID 23265624, 23994557)
- Ethanol results in decreased glutathione biosynthetic process, in Gastric Mucosa (PMID 9528125)
- Ethanol results in decreased glutathione biosynthetic process, in Hippocampus (PMID 30844427)
- Famotidine inhibits the reaction [Ethanol results in decreased glutathione biosynthetic process], in Stomach (PMID 22257724, 27474069)
- Hemin inhibits the reaction [Ethanol results in decreased glutathione biosynthetic process], in Hepatocytes, Cells, Cultured (PMID 23265624)
- [IL6 protein co-treated with TNF protein] promotes the reaction [Ethanol results in decreased glutathione biosynthetic process], in Hepatocytes, Cells, Cultured (PMID 23265624)
- Lansoprazole inhibits the reaction [Ethanol results in decreased glutathione biosynthetic process], in Stomach (PMID 29339218)
- [[manganese chloride results in increased abundance of Manganese] which co-treated with Ethanol] results in decreased glutathione biosynthetic process, in Hippocampus (PMID 30844427)
- Oleanolic Acid inhibits the reaction [Ethanol results in decreased glutathione biosynthetic process], in Liver (PMID 25111957)
- Omeprazole inhibits the reaction [Ethanol results in decreased glutathione biosynthetic process], in Stomach, Mucous Membrane (PMID 25637687)
- [Quercetin co-treated with Polylactic Acid-Polyglycolic Acid Copolymer] inhibits the reaction [Ethanol results in decreased glutathione biosynthetic process], in Stomach (PMID 22257724)
- Quercetin inhibits the reaction [Ethanol results in decreased glutathione biosynthetic process], in Hepatocytes, Cells, Cultured (PMID 23265624, 23994557)
- Quercetin inhibits the reaction [Ethanol results in decreased glutathione biosynthetic process], in Stomach (PMID 22257724)
- Quercetin inhibits the reaction [Ethanol results in increased glutathione biosynthetic process], in Gastric Mucosa (PMID 9528125)
- salvianolic acid B inhibits the reaction [Ethanol results in decreased glutathione biosynthetic process], in Liver (PMID 24769256)
- SB 203580 inhibits the reaction [tricarbonyldichlororuthenium (II) dimer inhibits the reaction [Ethanol results in decreased glutathione biosynthetic process]], in Hepatocytes, Cells, Cultured (PMID 23994557)
- thymoquinone inhibits the reaction [Ethanol results in decreased glutathione biosynthetic process], in Liver (PMID 29085585)
- thymoquinone inhibits the reaction [Ethanol results in decreased glutathione biosynthetic process], in Kidney (PMID 29085585)
- [TNF protein co-treated with IL6 protein co-treated with Ethanol] results in decreased glutathione biosynthetic process, in Hepatocytes, Cells, Cultured (PMID 23994557)
- [TNF protein co-treated with IL6 protein] promotes the reaction [Ethanol results in decreased glutathione biosynthetic process], in Hepatocytes, Cells, Cultured (PMID 23994557)
- tricarbonyldichlororuthenium (II) dimer affects the reaction [[TNF protein co-treated with IL6 protein co-treated with Ethanol] results in decreased glutathione biosynthetic process], in Hepatocytes, Cells, Cultured (PMID 23994557)
- tricarbonyldichlororuthenium (II) dimer inhibits the reaction [Ethanol results in decreased glutathione biosynthetic process], in Hepatocytes, Cells, Cultured (PMID 23994557)
- tricarbonyldichlororuthenium (II) dimer inhibits the reaction [[TNF protein co-treated with IL6 protein] promotes the reaction [Ethanol results in decreased glutathione biosynthetic process]], in Hepatocytes, Cells, Cultured (PMID 23994557)
- [Trinitrobenzenesulfonic Acid co-treated with Ethanol] results in decreased glutathione biosynthetic process, in Intestinal Mucosa (PMID 10830784)
- zinc protoporphyrin inhibits the reaction [Quercetin inhibits the reaction [Ethanol results in decreased glutathione biosynthetic process]], in Hepatocytes, Cells, Cultured (PMID 23265624)
- Ethanol results in increased glutathione derivative biosynthetic process, in Myocytes, Cardiac (PMID 24296114)
- Plant Extracts inhibits the reaction [Ethanol results in increased glutathione derivative biosynthetic process], in Myocytes, Cardiac (PMID 24296114)
- [2,4-dichlorophenoxyacetic acid isooctyl ester results in increased abundance of 2,4-Dichlorophenoxyacetic Acid] promotes the reaction [[Ethanol affects glutathione metabolic process] which results in decreased abundance of Glutathione], in Blood (PMID 36085217)
- [2,4-dichlorophenoxyacetic acid isooctyl ester results in increased abundance of 2,4-Dichlorophenoxyacetic Acid] promotes the reaction [[Ethanol affects glutathione metabolic process] which results in decreased abundance of Glutathione], in Liver (PMID 36085217)
- [2,4-dichlorophenoxyacetic acid isooctyl ester results in increased abundance of 2,4-Dichlorophenoxyacetic Acid] promotes the reaction [[Ethanol affects glutathione metabolic process] which results in decreased abundance of Glutathione], in Kidney (PMID 36085217)
- [2,4-dichlorophenoxyacetic acid isooctyl ester results in increased abundance of 2,4-Dichlorophenoxyacetic Acid] promotes the reaction [[Ethanol affects glutathione metabolic process] which results in decreased abundance of Glutathione], in Heart (PMID 36085217)
- [2,4-dichlorophenoxyacetic acid isooctyl ester results in increased abundance of 2,4-Dichlorophenoxyacetic Acid] promotes the reaction [[Ethanol affects glutathione metabolic process] which results in decreased abundance of Glutathione], in Brain (PMID 36085217)
- [2,4-dichlorophenoxyacetic acid isooctyl ester results in increased abundance of 2,4-Dichlorophenoxyacetic Acid] promotes the reaction [[Ethanol affects glutathione metabolic process] which results in decreased abundance of Glutathione], in Lung (PMID 36085217)
- [2,4-dichlorophenoxyacetic acid isooctyl ester results in increased abundance of 2,4-Dichlorophenoxyacetic Acid] promotes the reaction [[Ethanol affects glutathione metabolic process] which results in decreased abundance of Glutathione], in Testis (PMID 36085217)
- [Aflatoxin B1 co-treated with Ethanol] affects glutathione metabolic process, in Liver (PMID 32894639)
- [[Aflatoxin B1 co-treated with Ethanol] affects glutathione metabolic process] which results in decreased abundance of Glutathione, in Liver (PMID 32894639)
- apple polyphenol extract inhibits the reaction [[Ethanol affects glutathione metabolic process] which results in decreased abundance of Glutathione], in Hippocampus (PMID 32360496)
- caffeic acid inhibits the reaction [[Ethanol affects glutathione metabolic process] which results in decreased abundance of Glutathione], in Stomach (PMID 33301711)
- Carbenoxolone inhibits the reaction [Ethanol results in increased glutathione metabolic process], in Gastric Mucosa (PMID 24337826)
- Carbenoxolone inhibits the reaction [[Ethanol results in increased glutathione metabolic process] which results in decreased abundance of Glutathione], in Gastric Mucosa (PMID 24337826)
